A KEGG ortholog group

This ortholog is transmembrane protein 179.
KEGG ortholog K29008
Symbol: TMEM179

Genes in model organisms:
- Homo sapiens (human): TMEM179B, TMEM179
- Drosophila melanogaster (fruit fly): CG13603
- Rattus norvegicus (rat): Tmem179, Tmem179b
